Pathway figure: Notch signaling pathway is mediated by a series of proteolytic events
Paper: Notch Signaling in B Cell Immune Responses. Matthew Garis, et al. Front Immunol. 2020;11:609324. PMC7892449, F2
Possible Mus musculus genes, matched automatically to the figure's text: Egf, Ank, Furin, Cor, Csl

Caption: The Notch signaling pathway is mediated by a series of proteolytic events. Notch receptors are generated by ribosomes bound to the endoplasmic reticulum (ER) and trafficked through the Golgi to the plasma membrane. During the time in the Golgi, Notch receptors are cleaved at Site 1 (S1) by furin-like proteases to generate two sub-parts that remain non-covalently associated. The N-terminal subunit can be O-glycosylated via the activity of a series of glycosyltransferase enzymes, including members of the Fringe family that catalyze addition of N-acetylglucosamine residues residues to the glycan chain. Once at the plasma membrane, Notch receptors are inactive unless bound by ligand on adjacent cells. Notch ligands constitute two families, the Delta-like ligands and the Jagged family ligands. Both types of ligands contain a conserved Delta-Serrate ligand (DSL) domain that mediates binding to Notch receptors. Upon ligand binding, Notch receptors undergo cleavage by ADAM family proteins at Site 2 (S2). This allows subsequent cleavage by γ-secretase at Site 3 (S3), releasing the Notch intracellular domain (NICD). The liberated NICD is translocated into the nucleus to bind to RBP-Jκ along with the coactivator Maml, leading to activation of target gene expression. Prior to binding of NICD and Maml, RBP-Jκ is associated with co-repressor proteins that prevent transcription of target genes. DSL, Delta/Serrate/Lag2; UDP, Uridine diphosphate; GlcNAc, N-acetylglucosamine; NICD, Notch intracellular domain; Maml, mastermind-like protein; Co-R, corepressor protein complexes.
